# SPy1285 regulon

Organism: Streptococcus pyogenes M1 GAS
Source: RegPrecise 3
Regulator type: Transcription factor
Regulation mode: repressor
Size: 9 genes in 3 operons
Method: comparative genomics reconstruction; positions are relative to the first gene's start codon

Regulated operons:
Operon SPy1285-SPy1286-SPy1287
  Site: CTGTACCATTTAATTAGTACAA at -51 (score 6.5)
  SPy1285: Predicted transcriptional regulator, GntR family
  SPy1286: Predicted ABC transporter, ATP-binding protein 1
  SPy1287: Predicted ABC transporter, ATP-binding protein 2
Operon SPy0836-SPy0837-SPy0838
  Site: TTGTCTTATACAAATAGTACAA at -37 (score 6.5)
  SPy0836: Predicted ABC transporter, periplasmic protein
  SPy0837: Predicted ABC transporter, ATP-binding protein
  SPy0838: Predicted ABC transporter, permease protein
Operon SAG0279-SAG0280-SAG0281
  Site: TTGTATTAGCGTAAAAGTACAA at -39 (score 5.1)
  SAG0279 (SPy1675): hypothetical protein
  SAG0280 (SPy1674): ABC-type multidrug transport system, ATPase component
  SAG0281 (SPy1673): ABC transporter permease protein

Biological process: Transport
Regulator family: GntR/Others
Regulator locus tag: SPy1285
Regulog: SPy1285 - Streptococcaceae
